Organism: Homo sapiens
Source: scConnect, family

Members (11):
- CARM1, FBXO10, FBXO11, PRMT1, PRMT2, PRMT3, PRMT5, PRMT6, PRMT7, PRMT8, PRMT9

Category: 2.1.1.- Protein arginine N-methyltransferases